threo-3-Hydroxy-D-aspartate (cpd21056) in ModelSEED biochemistry

formula C4H6NO5, charge -1, mass 149.0; SMILES [NH3+][C@@H](C(=O)[O-])[C@@H](O)C(=O)[O-]; InChIKey YYLQUHNPNCGKJQ-JCYAYHJZSA-M

Synonyms: (2R,3R)-2-ammonio-3-hydroxybutanedioate; (3R)-3-hydroxy-D-aspartate; D-threo-3-hydroxyaspartate; D-threo-beta-hydroxyaspartate; threo-beta-hydroxy-D-aspartate

KEGG C19813; MetaCyc CPD-12738; ChEBI 60898

Consumed in:
- threo-3-Hydroxy-D-aspartate => NH3 + Oxaloacetate (rxn16527, EC 4.3.1.27)
- threo-3-Hydroxy-D-aspartate <=> Glycine + Glyoxalate (rxn16563, EC 4.1.3.41)